Torres2019 - Contextualized P. pastoris GSMM under glucose growth and various oxygenation levels (BioModels MODEL1910040001): Propanoate metabolism
Organism: Komagataella pastoris
6 reactions and 3 genes.

1. 2-Hydroxybutyrate:NAD+ oxidoreductase (2HBO), EC 1.1.1.27
   NAD+ + 2-Hydroxybutyrate ⇌ H+ + NADH + 2-Oxobutanoate  (cytosol)

2. Acetoacetyl-CoA:acetate CoA-transferase (AACOAT), EC 6.2.1.16
   ATP + CoA + Acetoacetate → Diphosphate + AMP + Acetoacetyl-CoA  (mitochondria)

3. 2-methylcitrate synthase (MCITSm), EC 2.3.3.5
   H2O + Oxaloacetate + Propanoyl-CoA → H+ + CoA + 2-Methylcitrate  (mitochondria)
   Genes: COBRAProtein732 [PAS_chr1-1_0475]

4. 2-methylcitrate dehydratase (MCITD), EC 4.2.1.79
   2-Methylcitrate → H2O + (Z)-But-2-ene-1,2,3-tricarboxylate  (mitochondria)
   Genes: COBRAProtein424 [PAS_chr3_0510]

5. 2-methylisocitrate dehydratase (MICITDm), EC 4.2.1.99
   H2O + (Z)-But-2-ene-1,2,3-tricarboxylate → methylisocitrate  (mitochondria)

6. methylisocitrate lyase (MCITL2m), EC 4.1.3.30
   methylisocitrate → Pyruvate + Succinate  (mitochondria)
   Genes: COBRAProtein503 [PAS_chr1-4_0338]

Genes: COBRAProtein424, COBRAProtein503, COBRAProtein732